Organosulfur degradation in Xenopus tropicalis (Western clawed frog) (Silurana tropicalis)

Class: Organosulfur degradation

Member: Methanethiol oxidase, gene selenbp1, UniProt Q569D5, EC 1.8.3.4
  methanethiol + O2 + H2O = hydrogen sulfide + formaldehyde + H2O2 + H(+) [RHEA:11812]
  Location: Nucleus. Cytoplasm, cytosol. Membrane; Peripheral membrane protein
  Evidence for the pathway: by similarity
